MNXR182377: RXN66-21.c.metaexp.NAD_NADH

Reaction: NADH + H(+) + 4alpha-hydroxymethyl-5alpha-cholest-8-en-3beta-ol + O2 = 4alpha-formyl-5alpha-cholest-8-en-3beta-ol + NAD(+) + 2 H2O
Mass and charge balanced.
EC numbers: 1.14.13.72 (Transferred entry: 1.14.18.9)

The same reaction in each source database:
- ModelSEED rxn37488 (RXN66-21.c.metaexp.NAD_NADH): NADH + O2 + H+ + 4alpha-hydroxymethyl-5alpha-cholesta-8-en-3beta-ol = 2 H2O + NAD + 4alpha-formyl-5alpha-cholesta-8-en-3beta-ol
- ModelSEED rxn37490 (RXN66-21.e.metaexp.NAD_NADH): NADH + O2 + H+ + 4alpha-hydroxymethyl-5alpha-cholesta-8-en-3beta-ol = 2 H2O + NAD + 4alpha-formyl-5alpha-cholesta-8-en-3beta-ol
- ModelSEED rxn37492 (RXN66-21.r.metaexp.NAD_NADH): NADH + O2 + H+ + 4alpha-hydroxymethyl-5alpha-cholesta-8-en-3beta-ol = 2 H2O + NAD + 4alpha-formyl-5alpha-cholesta-8-en-3beta-ol
